Reaction catalysed:
- Endohydrolysis of 1,4-beta-D-linkages between D-galactose 4-sulfate and 3,6-anhydro-D-galactose-2-sulfate in iota-carrageenans

Swiss-Prot proteins (2 in 2 organisms):
- Alteromonas macleodii (Pseudoalteromonas macleodii): cgiA (Q9F5I8)
- Zobellia galactanivorans (strain DSM 12802 / CCUG 47099 / CIP 106680 / NCIMB 13871 / Dsij): cgiA (Q9F284)

This is EC 3.2.1.157, iota-carrageenase.
Class: Hydrolases (EC 3.-.-.-) > Glycosylases (EC 3.2.-.-) > Glycosidases, i.e. enzymes hydrolyzing O- and S-glycosyl compounds (EC 3.2.1.-)
Comments:
- The main products of hydrolysis are iota-neocarratetraose sulfate and iota-neocarrahexaose sulfate.
- Iota-neocarraoctaose is the shortest substrate oligomer that can be cleaved.
- Unlike EC 3.2.1.81 and EC 3.2.1.83, this enzyme proceeds with inversion of the anomeric configuration.
- Iota-carrageenan differs from kappa-carrageenan by possessing a sulfo group on O-2 of the 3,6-anhydro-D-galactose residues, in addition to that present in the kappa-compound on O-4 of the D-galactose residues.
